Casini2022 - genome scale metabolic model (iMTD22IC) of Methanothermobacter thermautotrophicus Delta H (BioModels MODEL2211290001): Pyruvate Metabolism, Citrate Cycle (TCA)
Organism: Methanothermobacter thermautotrophicus str. Delta H
2 reactions and 3 genes.

- ATP + Pyruvate + water → AMP + Phosphate + Phosphoenolpyruvate, PEP + 3 Intracellular proton, H+_c in the cytosol. Phosphoenolpyruvate synthase (EC 2.7.9.2), encoded by ISG35_05305 or ISG35_02125.
- carbon dioxide + Phosphoenolpyruvate, PEP + water ⇌ Oxaloacetate + Phosphate + Intracellular proton, H+_c in the cytosol. PEPC:Phosphoenolpyruvate carboxylase (EC 4.1.1.31), encoded by ISG35_04450.